Organism: Prosthecochloris aestuarii (strain DSM 271 / SK 413)

Sub-pathway: D-glyceraldehyde 3-phosphate from glycerone phosphate
Step 1 of 1: Triosephosphate isomerase, gene tpiA (Paes_1562), UniProt B4S9B0, EC 5.3.1.1
  D-glyceraldehyde 3-phosphate = dihydroxyacetone phosphate [RHEA:18585]
  Location: Cytoplasm
  Evidence for the pathway: by sequence model

Sub-pathway: pyruvate from D-glyceraldehyde 3-phosphate
Step 2 of 5: Phosphoglycerate kinase, gene pgk (Paes_2276), UniProt B4S6S2, EC 2.7.2.3
  (2R)-3-phosphoglycerate + ATP = (2R)-3-phospho-glyceroyl phosphate + ADP [RHEA:14801]
  Location: Cytoplasm
  Evidence for the pathway: by sequence model
Step 3 of 5: 2,3-bisphosphoglycerate-dependent phosphoglycerate mutase, gene gpmA (Paes_0611), UniProt B4S616, EC 5.4.2.11
  (2R)-2-phosphoglycerate = (2R)-3-phosphoglycerate [RHEA:15901]
  Function: Catalyzes the interconversion of 2-phosphoglycerate and 3-phosphoglycerate.
  Evidence for the pathway: by sequence model
Step 4 of 5: Enolase, gene eno (Paes_0278), UniProt B4S487, EC 4.2.1.11
  (2R)-2-phosphoglycerate = phosphoenolpyruvate + H2O [RHEA:10164]
  Cofactors: Mg(2+)
  Location: Cytoplasm. Secreted. Cell surface
  Function: Catalyzes the reversible conversion of 2-phosphoglycerate (2-PG) into phosphoenolpyruvate (PEP). It is essential for the degradation of carbohydrates via glycolysis.
  Evidence for the pathway: by sequence model

Pathway: glycolysis (carbohydrate degradation) in Prosthecochloris aestuarii (strain DSM 271 / SK 413).
